EC 4.1.1.29: sulfinoalanine decarboxylase (BRENDA) (part 2 of 2)
Reaction: 3-sulfino-L-alanine = Hypotaurine + CO2

Variants:
- CDO-CSD fusion protein, cysteine dioxygenase and cysteine sulfinate decarboxylase; Cyprinus carpio [Honjoh 2009]
- generation of CSAD knockout mice, chimeric CSAD KO mice are produced by injection of cells from a gene trap ES cell line (XP0392) into C57BL/6 (B6) blastocysts which are implanted into a pseudopregnant B6 mouse. Nine chimeric mice are mated with B6 in the animal colony. Agouti mice produced by this mating are back-crossed to B6 and offsprings are genotyped using PCR, overview. Although CSAD-/- generation (G)1 and G2 survive, offspring from G2 CSAD-/- have low brain and liver taurine concentrations and most die within 24 hrs of birth. Taurine concentrations in G3 CSAD-/- born from G2 CSAD-/- treated with taurine in the drinking water are restored and survival rates of G3 CSAD-/- increase from 15% to 92%. The mRNA expression of CDO, ADO, and TauT is not different in CSAD-/- compared to wild-type, and CSAD mRNA is not expressed in CSAD-/-. Expression of Gpx 1 and 3 is increased significantly in CSAD-/- and restored to normal levels with taurine supplementation. Lactoferrin and the prolactin receptor are significantly decreased in CSAD-/-. The prolactin receptor is restored with taurine supplementation; Mus musculus [Park 2014]
- the dominant melanic mutation called chocolate implicates the gene encoding pyridoxal phosphate-dependant cysteine sulfinic acid decarboxylase. Mutation causes a dramatic darkening of larvae, without having any detectable effects during other developmental stages; Bicyclus anynana [Saenko 2012]
- Q377L (mutation diminishes the decarboxylation activity to aspartate with no major effect on its activity to cysteine sulfinic acid. Mutation leads to increase in the zwitterion form of the internal aldimine tautomer); Aedes aegypti [Liu 2012]
- V81L/F240S/I250S/D266L (generation of mutant Undec1A-1180 by random mutagenxadesis through sequential error-prone PCR from a mutagenesis library. The mutant has 5.62fold highxader specific activity than wild-type Undec1A at 35°C and pH 7.0. The optimum pH of Undec1A-1180 does not change. Molecular docking results indicatxade that amino acid residues Ala235, Val237, Asp239, Ile267, Ala268, and Lys298 in mutant Unxaddec1A-1180 protein help recognize substrate molecules and catalyze the reaction with of L-cysteine sulfinic acid. Mutation efficiency analysis of different combinations of Mg2+ and Mn2+, overview); unidentified prokaryotic organism [Deng 2018]

Subunits:
- x * 51000, SDS-PAGE; Mus musculus [Park 2014]
- x * 56000, SDS-PAGE, CSD-FLAG fusion protein; Cyprinus carpio [Honjoh 2009]
- x * 56110, sequence calculation; Crassostrea gigas [Zhao 2017]
- x * 63350, sequence calculation; Crassostrea gigas [Zhao 2017]
- dimer (2 * 43000, SDS-PAGE); Sus scrofa [Tang 1996]
- dimer (2 * 53000, SDS-PAGE); Rattus norvegicus [Weinstein 1987]
- dimer (2 * 55000, SDS-PAGE); Rattus norvegicus [Guion-Rain 1975]
- monomer (1 * 51000, SDS-PAGE); Rattus norvegicus [Remy 1990]
- monomer (1 * 70000, SDS-PAGE); Rattus norvegicus [Urban 1982]

Molecular weight:
- 100000 Da (gel filtration, sucrose density gradient centrifugation, nondenaturing PAGE); Rattus norvegicus [Guion-Rain 1975]
- 105000 Da (nondenaturing PAGE); Rattus norvegicus [Weinstein 1987]
- 43000 Da (2 * 43000, SDS-PAGE); Sus scrofa [Tang 1996]
- 51000 Da (1 * 51000, SDS-PAGE); Rattus norvegicus [Remy 1990]
- 53000 Da (2 * 53000, SDS-PAGE); Rattus norvegicus [Weinstein 1987]
- 53000 Da (SDS-PAGE); Mus musculus [Li 2005]
- 55000 Da (2 * 55000, SDS-PAGE); Rattus norvegicus [Guion-Rain 1975]
- 55000 Da (SDS-PAGE); Rattus norvegicus [Ueki 2007]
- 56000 Da (CSD-FLAG fusion protein, SDS-PAGE); Cyprinus carpio [Honjoh 2009]
- 56200 Da (calculated from sequence); Cyprinus carpio [Honjoh 2009]
- 63000 Da (gel filtration); Rattus norvegicus [Remy 1990]
- 66000 Da (gel filtration); Rattus norvegicus [Weinstein 1987]
- 70000 Da (nondenaturing PAGE); Rattus norvegicus [Urban 1982]
- 75000 Da (CDO-CSD fusion protein, SDS-PAGE); Cyprinus carpio [Honjoh 2009]
- 79600 Da (gel filtration); Sus scrofa [Jin 1996]
- 82100 Da (CDO-CSD fusion protein, predicted); Cyprinus carpio [Honjoh 2009]
- 90000 Da (nondenaturing PAGE); Sus scrofa [Tang 1996]
- 96000 Da (analytical ultracentrifugation); Rattus norvegicus [Weinstein 1987]

pH optimum:
- 7; Rattus norvegicus [Urban 1982]
- 7 (L-cysteine sulfinic acid, cysteic acid); Rattus norvegicus [Guion-Rain 1975]
- 7 (enzyme form CSAD II); Sus scrofa [Tang 1996]
- 7 (recombinant His-tagged wild-type and mutant enzymes); unidentified prokaryotic organism [Deng 2018]
- 7.2; Sus scrofa [Jin 1996]
- 7.2 (enzyme form CSAD I); Sus scrofa [Tang 1996]
- 7.4 (L-cysteic acid); Bos taurus [Wu 1984]
- 7.4 (L-cysteine sulfinic acid, cysteic acid, liver enzyme); Rattus norvegicus [Jacobsen 1964]
- 7.6 (L-cysteine sulfinic acid, brain enzyme); Rattus norvegicus [Jacobsen 1964]

pH range:
- 5.6-8 (about 75% of maximal activity at pH 5.6 and at pH 8.0); Sus scrofa [Jin 1996]

Temperature optimum:
- 35 °C (recombinant His-tagged wild-type and mutant enzymes); unidentified prokaryotic organism [Deng 2018]

Thermal stability:
- 57 °C (thermal inactivation at); Rattus norvegicus [Guion-Rain 1975]
- 59 °C (thermal inactivation at); Rattus norvegicus [Guion-Rain 1975]

Stability:
- pyridoxal 5'-phosphate protects against denaturation by heat or urea; Rattus norvegicus [Guion-Rain 1975]
- pyridoxal 5'-phosphate stabilizes; Sus scrofa [Jin 1996]
- sulfhydryl reagents are necessary to maintain maximal activity throughout purification; Sus scrofa [Jin 1996]

Storage:
- -20°C, 30% loss of activity after 10 days, complete loss of activity after 6 weeks; Sus scrofa [Jin 1996]
- -20°C, with EDTA, pyridoxal 5'-phosphate and dithiothreitol, 3-5 mg of protein, 25-30% loss of activity; Rattus norvegicus [Guion-Rain 1975]
- 4°C, 15% loss of activity after 6 weeks; Sus scrofa [Jin 1996]

Crystal structure:
- homology modeling and substrate docking suggest that residue Q377, localized at the active site of aspartate decarboxylase, can better interact with aspartate through hydrogen bonding, which may play a role in aspartate selectivity. A leucine residue in mammalian CSADC occupies the same position; Aedes aegypti [Liu 2012]

Cloning:
- DNA and amino acid sequence determination and analysis, sequence comparisons and phylogenetic analysis, semiquantitative real-time PCR enzyme expression analysis; Lateolabrax japonicus, Pagrus major, Seriola quinqueradiata [Haga 2015]
- expressed in Escherichia coli JM109 cells; Rattus norvegicus [Yang 2009]
- gene CSAD, DNA and amino acid sequence determination and analysis, sequence comparisons and phylogenetic analysis, quantitative real-time PCR enzyme expression analysis; Bathymodiolus septemdierum [Nagasaki 2015]
- gene CSAD1, Crassostrea gigas has two copies of CSAD, CgCSAD1 and CgCSAD2, DNA and amino acid sequence determination and analysis, quantitative real-time PCR enzyme expression analysis; Crassostrea gigas [Zhao 2017]
- gene CSAD2, Crassostrea gigas has two copies of CSAD, CgCSAD1 and CgCSAD2, DNA and amino acid sequence determination and analysis, quantitative real-time PCR enzyme expression analysis; Crassostrea gigas [Zhao 2017]
- gene undec1A, cloned from metagenome through sequence-based screening of uncultured soil microorganisms, DNA and amino acid sequence determination and analysis, recombinant overexpression of His-tagged wild-type and mutant enzymes in Escherichia coli strain BL21(DE3)pLysS; unidentified prokaryotic organism [Deng 2018]
- phylogenetic analysis, quantitative real-time PCR enzyme expression analysis; Anguilla japonica [Haga 2015]
- phylogenetic analysis, semiquantitative real-time PCR enzyme expression analysis; Verasper moseri [Haga 2015]
- real-time PCR enzyme expression analysis; Mus musculus [Liu 2015]
- sequence comparisons and phylogenetic analysis, semiquantitative real-time PCR enzyme expression analysis; Cyprinus carpio, Danio rerio, Tetraodon nigroviridis, Gasterosteus aculeatus, Oryzias latipes, Takifugu rubripes [Haga 2015]
- subcloned into an expression vector, pESC-TRP, for Saccharomyces cerevisiae; Cyprinus carpio [Honjoh 2009]
- the murine CSAD gene is located on chromosome 15; Mus musculus [Park 2014]

Purification:
- 5 distinct enzyme species; Rattus norvegicus [Weinstein 1987]
- multiple isoforms; Sus scrofa [Tang 1996]
- partial; Rattus norvegicus [Jacobsen 1964]
- recombinant His-tagged wild-type and mutant enzymes from Escherichia coli strain BL21(DE3)pLysS by nickel affinity chromatography; unidentified prokaryotic organism [Deng 2018]

Application:
- medicine (3.6% of patients suffering from autoimmune polyendocrine syndrome type 1 are positive for antibodies against the enzyme. Antibodies cross-react with glutamic acid decarboxylase, aromatic L-amino acid decarboxylase and histidine decarboxylase); Homo sapiens [Skoldberg 2004]
- nutrition (mice supplemented with dietary cholate exhibit reduced hepatic cysteine sulfinic acid decarboxylase mRNA while those receiving cholestyramine exhibit increased mRNA. Activation of farnesoid X receptor suppresses cysteine sulfinic acid decarboxylase mRNA expression whereas cysteine sulfinic acid decarboxylase expression is increased in mice lacking farnesoid X receptor small heterodimer partner Shp. Hepatic hypotaurine concentration, the product of cysteine sulfinic acid decarboxylase, is higher in Shp-/- mice with a corresponding increase in serum taurine conjugated bile acids. Fibroblast growth factor 19 administration suppresses hepatic cholesterol 7-alpha-hydroxylase CYP7A1 mRNA but does not change cysteine sulfinic acid decarboxylase mRNA expression); Mus musculus [Kerr 2014]

Names used:
- BsCSAD; Bathymodiolus septemdierum [Nagasaki 2015]
- CgCSAD1; Crassostrea gigas [Zhao 2017]
- CgCSAD2; Crassostrea gigas [Zhao 2017]
- CSAD; Felis catus, Rattus norvegicus, Mus musculus, Danio rerio, Bathymodiolus septemdierum, Anguilla japonica, Lateolabrax japonicus, Cyprinus carpio, Tetraodon nigroviridis, Gasterosteus aculeatus, Oryzias latipes, Pagrus major, Seriola quinqueradiata, Takifugu rubripes, Verasper moseri, Crassostrea gigas [Park 1999, Ko 2006, Ueki 2007, Ueki 2009, Chang 2013, Nagasaki 2015, Haga 2015, Liu 2015, Park 2014, Zhao 2017]
- CSADI; Sus scrofa [Davis 2001]
- CSADII; Sus scrofa [Davis 2001]
- CSD; Oncorhynchus mykiss, Paralichthys olivaceus, no activity in Katsuwonus pelamis, Mus musculus, Rattus norvegicus, Cyprinus carpio, Anguilla japonica, Lateolabrax japonicus, Danio rerio, Tetraodon nigroviridis, Gasterosteus aculeatus, Oryzias latipes, Pagrus major, Seriola quinqueradiata, Takifugu rubripes, Verasper moseri, unidentified prokaryotic organism [Yokoyama 2001, Park 2002, Reymond 2000, Li 2005, Honjoh 2009, Yang 2009, Fan 2009, Haga 2015, Liu 2015, Deng 2018]
- Cysteine sulfinate decarboxylase; Mus musculus, Cyprinus carpio, Rattus norvegicus, Bathymodiolus septemdierum, Crassostrea gigas [Li 2005, Honjoh 2009, Yang 2009, Fan 2009, Nagasaki 2015, Liu 2015, Zhao 2017]
- Cysteine sulfinic acid decarboxylase; Rattus norvegicus, Anguilla japonica, Lateolabrax japonicus, Cyprinus carpio, Danio rerio, Tetraodon nigroviridis, Gasterosteus aculeatus, Oryzias latipes, Pagrus major, Seriola quinqueradiata, Takifugu rubripes, Verasper moseri, Mus musculus [Ko 2006, Ueki 2007, Haga 2015, Park 2014]
- Cysteine-sulfinate decarboxylase; Mus musculus [Ueki 2009]
- Cysteinesulfinic acid decarboxylase; Mus musculus [Ueki 2009]
- L-cysteine sulfinate decarboxylase; unidentified prokaryotic organism [Deng 2018]
- undec1A; unidentified prokaryotic organism [Deng 2018]

References:
[Jacobsen 1964] Jacobsen, J.G.; Thomas, L.L.; Smith Jr., L.H. Properties and distribution of mammalian L-cysteine sulfinate carboxy-lyase (1964), Biochim. Biophys. Acta, 85, 103-116.
[Guion-Rain 1975] Guion-Rain, M.C.; Portemer, C.; Chatagner, F. Rat liver cysteine sulfinate decarboxylase: purification, new appraisal of the molecular weight and determination of catalytic properties (1975), Biochim. Biophys. Acta, 384, 265-276.
[Urban 1982] Urban, P.F.; Reichert, P. Purification and properties of specific cysteine sulphinate decarboxylase (EC 4.1.1.29) from rat brain (1982), Biochem. Soc. Trans., 10, 59-60.
[Wu 1984] Wu, J.Y. GABA and taurine enzymes in mammalian brain (1984), Curr. Top. Cell. Regul., 24, 119-128.
[Weinstein 1987] Weinstein, C.L.; Griffith, O.W. Multiple forms of rat liver cysteinesulfinate decarboxylase (1987), J. Biol. Chem., 262, 7254-7263.
[Remy 1990] Remy, A.; Henry, S.; Tappaz, M. Specific antiserum and monoclonal antibodies against the taurine biosynthesis enzyme cysteine sulfinate decarboxylase: identity of brain and liver enzyme (1990), J. Neurochem., 54, 870-879.
[Jin 1996] Jin, H.; Jones, E.E. Studies on the purification and partial characterization of cysteinesulfinic acid decarboxylase from porcine liver (1996), J. Biochem. Mol. Biol., 29, 335-342.
[Tang 1996] Tang, X.W.; Hsu, C.C.; Sun, Y.; Wu, E.; Yang, C.Y.; Wu, J.Y. Multiplicity of brain cysteine sulfinic acid decarboxylase - purification, characterization and subunit structure (1996), J. Biomed. Sci., 3, 442-453.
[Yokoyama 2001] Yokoyama, M.; Takeuchi, T.; Park, G.S.; Nakazoe, J. Hepatic cysteinesulphinate decarboxylase activity in fish. (2001), Aquac. Res., 32, 216-220.
[Park 2002] Park, E.; Park, S.Y.; Wang, C.; Xu, J.; LaFauci, G.; Schuller-Levis, G. Cloning of murine cysteine sulfinic acid decarboxylase and its mRNA expression in murine tissues (2002), Biochim. Biophys. Acta, 1574, 403-406.
[Davis 2001] Davis, K.; Foos, T.; Wu, J.Y.; Schloss, J.V. Oxygen-induced seizures and inhibition of human glutamate decarboxylase and porcine cysteine sulfinic acid decarboxylase by oxygen and nitric oxide (2001), J. Biomed. Sci., 8, 359-364.
[Park 1999] Park, T.; Rogers, Q.R. Hepatic and renal cysteine sulfinic acid decarboxylase activities in cats fed different levels of dietary protein and taurine (1999), J. Food Sci. Nutr., 4, 47-51.
[Reymond 2000] Reymond, I.; Bitoun, M.; Levillain, O.; Tappaz, M. Regional expression and histological localization of cysteine sulfinate decarboxylase mRNA in the rat kidney (2000), J. Histochem. Cytochem., 48, 1461-1468.
[Li 2005] Li, J.H.; Ling, Y.Q.; Fan, J.J.; Zhang, X.P.; Cui, S. Expression of cysteine sulfinate decarboxylase (CSD) in male reproductive organs of mice (2005), Histochem. Cell Biol., 125, 607-613.
[Skoldberg 2004] Skoldberg, F.; Rorsman, F.; Perheentupa, J.; Landin-Olsson, M.; Husebye, E.S.; Gustafsson, J.; Kampe, O. Analysis of antibody reactivity against cysteine sulfinic acid decarboxylase, a pyridoxal phosphate-dependent enzyme, in endocrine autoimmune disease (2004), J. Clin. Endocrinol. Metab., 89, 1636-1640.
[Ko 2006] Ko, K.S.; Torres, C.L.; Fascetti, A.J.; Stipanuk, M.H.; Hirschberger, L.; Rogers, Q.R. Copper deficiency does not lead to taurine deficiency in rats (2006), J. Nutr., 136, 2502-2505.
[Ueki 2007] Ueki, I.; Stipanuk, M.H. Enzymes of the taurine biosynthetic pathway are expressed in rat mammary gland (2007), J. Nutr., 137, 1887-1894.
[Ueki 2009] Ueki, I.; Stipanuk, M.H. 3T3-L1 adipocytes and rat adipose tissue have a high capacity for taurine synthesis by the cysteine dioxygenase/cysteinesulfinate decarboxylase and cysteamine dioxygenase pathways (2009), J. Nutr., 139, 207-214.
[Honjoh 2009] Honjoh, K.I.; Matsuura, K.; Machida, T.; Nishi, K.; Nakao, M.; Yano, T.; Miyamoto, T.; Iio, M. Enhancement of menadione stress tolerance in yeast by accumulation of hypotaurine and taurine: co-expression of cDNA clones, from Cyprinus carpio, for cysteine dioxygenase and cysteine sulfinate decarboxylase in Saccharomyces cerevisiae (2009), Amino Acids, 38, 1173-1183.
[Yang 2009] Yang, J.; Wu, G.; Feng, Y.; Sun, C.; Lin, S.; Hu, J. CSD mRNA expression in rat testis and the effect of taurine on testosterone secretion (2009), Amino Acids, 39, 155-160.
[Fan 2009] Fan, J.J.; Zhou, J.L.; Li, J.H.; Cui, S. Accessory sex glands of male mice have the ability to synthesize taurine via the cysteine sulfinate decarboxylase pathway (2009), Cell Biol. Int., 33, 684-689.
[Chang 2013] Chang, Y.C.; Ding, S.T.; Lee, Y.H.; Wang, Y.C.; Huang, M.F.; Liu, I.H. Taurine homeostasis requires de novo synthesis via cysteine sulfinic acid decarboxylase during zebrafish early embryogenesis (2013), Amino Acids, 44, 615-629.
[Kerr 2014] Kerr, T.; Matsumoto, Y.; Matsumoto, H.; Xie, Y.; Hirschberger, L.; Stipanuk, M.; Anakk, S.; Moore, D.; Watanabe, M.; Kennedy, S.; Davidson, N. Cysteine sulfinic acid decarboxylase regulation: A role for farnesoid X receptor and small heterodimer partner in murine hepatic taurine metabolism (2014), Hepatol. Res., 44, E218-228.
[Saenko 2012] Saenko, S.V.; Jeronimo, M.A.; Beldade, P. Genetic basis of stage-specific melanism: a putative role for a cysteine sulfinic acid decarboxylase in insect pigmentation (2012), Heredity, 108, 594-601.
[Liu 2012] Liu, P.; Ding, H.; Christensen, B.M.; Li, J. Cysteine sulfinic acid decarboxylase activity of Aedes aegypti aspartate 1-decarboxylase: the structural basis of its substrate selectivity (2012), Insect Biochem. Mol. Biol., 42, 396-403.
[Nagasaki 2015] Nagasaki, T.; Hongo, Y.; Koito, T.; Nakamura-Kusakabe, I.; Shimamura, S.; Takaki, Y.; Yoshida, T.; Maruyama, T.; Inoue, K. Cysteine dioxygenase and cysteine sulfinate decarboxylase genes of the deep-sea mussel Bathymodiolus septemdierum possible involvement in hypotaurine synthesis and adaptation to hydrogen sulfide (2015), Amino Acids, 47, 571-578 .
[Haga 2015] Haga, Y.; Kondo, H.; Kumagai, A.; Satoh, N.; Hirono, I.; Satoh, S. Isolation, molecular characterization of cysteine sulfinic acid decarboxylase (CSD) of red sea bream Pagrus major and yellowtail Seriola quinqueradiata and expression analysis of CSD from several marine fish species (2015), Aquaculture, 449, 8-17 .
[Liu 2015] Liu, S.; Liu, Y.; Ma, Q.; Cui, S.; Liu, J. Expression and localization of cysteine sulfinate decarboxylase in major salivary glands of male mice (2015), Arch. Oral Biol., 60, 615-621 .
[Deng 2018] Deng, J.; Wu, Q.; Gao, H.; Ou, Q.; Wu, B.; Yan, B.; Jiang, C. Molecular characterization and directed evolution of a metagenome-derived L-cysteine sulfinate decarboxylase (2018), Food Technol. Biotechnol., 56, 117-123 .
[Park 2014] Park, E.; Park, S.Y.; Dobkin, C.; Schuller-Levis, G. Development of a novel cysteine sulfinic acid decarboxylase knockout mouse dietary taurine reduces neonatal mortality (2014), J. Amino Acids, 2014, 346809 .
[Zhao 2017] Zhao, X.; Li, Q.; Meng, Q.; Yue, C.; Xu, C. Identification and expression of cysteine sulfinate decarboxylase, possible regulation of taurine biosynthesis in Crassostrea gigas in response to low salinity (2017), Sci. Rep., 7, 5505 .